Relations of Homo sapiens GTF2A2 in Comparative Toxicogenomics Database, through Pathway Commons
Pathway Commons computed the links between genes from records about chemicals. Many just mean that two genes share a chemical or a treatment in the cited papers.

GTF2A2 has its state changed by AQP7 [PMID 11972053, 32406909]; AQP9 [PMID 11972053, 19341753, 32406909]; AS3MT [PMID 28537708, 32406909]; CTSL [PMID 23968587, 32406909]; GSTO1 [PMID 16930657, 32406909]; PNP [PMID 12928150, 19248796, 32406909]; SLCO1B1 [PMID 16479312, 32406909].
GTF2A2 is affected by (+)-catechin [PMID 24763279]; Lactic Acid [PMID 30851411]; acrylamide [PMID 32763439]; all-trans-retinoic acid [PMID 16646664]; arsenite(3-) [PMID 32406909]; benzo[a]pyrene [PMID 27901495]; bisphenol A [PMID 25047013, 25181051, 29275510, 31129395, 34947998, 38074096]; chloropicrin [PMID 26352163]; doxorubicin [PMID 29803840]; formaldehyde [PMID 20655997]; ivermectin [PMID 32959892]; lead(0) [PMID 28903495]; ozone [PMID 35430440]; rotenone [PMID 33512557]; sodium arsenite [PMID 29319823]; tanespimycin [PMID 31370342]; testosterone [PMID 33359661]; valproic acid [PMID 23179753, 25979313, 29154799].
GTF2A2 is in a complex with G3BP1.